Source: MetaCyc pathway diagram

Processes:
1. ethanol + NAD+ <=> NADH + acetaldehyde + H+
   catalysed by: alcohol dehydrogenase; FurX; 133318 [chloroplast]; AdhE; alcohol dehydrogenase V; UDPGDH; Adh; alcohol dehydrogenase II; alcohol dehydrogenase I; alcohol dehydrogenase III; FadH (needs or is activated by Zn2+) (inhibited by EDTA); alcohol dehydrogenase 2 (inhibited by a sulfoxide, N-isopropylformamide, 4-methylpyrazole); AdhP (inhibited by pyrazole, 4-methylpyrazole); alcohol dehydrogenase (inhibited by pyrazole); EutG
2. H2O + acetylene => acetaldehyde
   catalysed by: Ahy (needs or is activated by a [4Fe-4S] iron-sulfur cluster, W+6, guanylyl molybdenum cofactor) (inhibited by 4-ethynyltoluene, hydrogen cyanide, propynoate, CO, propyne, acetylenedicarboxylate)
3. coenzyme A + acetaldehyde + NAD+ <=> H+ + acetyl-CoA + NADH
   catalysed by: AdhE (needs or is activated by 3-pyridinecarboxaldehyde adenine dinucleotide, a thiol, Fe2+, NAD+) (inhibited by AMP, benzaldehyde, guaiacol, ADP-D-ribose); aldehyde dehydrogenase; MhpF; CmtH; AdhE; DmpF; acetaldehyde dehydrogenase; 133318 [chloroplast]; TodI; EutE
4. acetyl-CoA + phosphate <=> coenzyme A + acetyl phosphate
   catalysed by: EutD (needs or is activated by pyruvate); PduL; phosphotransacetylase; Pta (needs or is activated by ammonium chloride, Mg2+) (inhibited by ammonium sulfate); phosphate acetyltransferase; Pta (needs or is activated by K+, ammonium) (inhibited by Na+); Pta (needs or is activated by pyruvate, phosphoenolpyruvate) (inhibited by NADPH, ATP, phosphoenolpyruvate, NADH, pyruvate, ADP); Pta [plasma membrane] (needs or is activated by K+ [plasma membrane]) (inhibited by arsenate [plasma membrane], phosphate [plasma membrane], sulfate [plasma membrane], Na+ [plasma membrane]); Cre09.g396650.t1.1 [chloroplast]; Pta
5. acetyl phosphate + ADP <=> ATP + acetate
   catalysed by: acetate kinase; AckA; AckA (needs or is activated by Mn2+) (inhibited by Hg2+, p-hydroxymercuribenzoate); AckA (needs or is activated by Mg2+) (inhibited by p-chloromercuribenzoate); EutP; EutQ; Ack (needs or is activated by Mg2+) (inhibited by diethylpyrocarbonate, phenylglyoxal); acetate kinase (needs or is activated by Mg2+); PurT; 129982 [chloroplast]

The pathway described above is: acetylene degradation (anaerobic)

Identifier: P161-PWY
